Reactions and enzymes of one metabolic pathway
1. L-serine = D-serine
   enzyme: L-serine ammonia-lyase (EC 4.3.1.17) [Homo sapiens SDS, SDSL, SRR; Mus musculus Sds, Sdsl, Srr; Saccharomyces cerevisiae S288C CHA1, SDL1, YIL168W; Escherichia coli K-12 sdaA, sdaB, tdcB, tdcG; Arabidopsis thaliana SR; Bacillus subtilis subsp. subtilis str. 168 sdaAA, sdaAB]; alanine racemase (EC 5.1.1.1) [Escherichia coli K-12 alr, dadX; Bacillus subtilis subsp. subtilis str. 168 alr1, alr2]; amino-acid racemase (EC 5.1.1.10) [Escherichia coli K-12 ygeA; Bacillus subtilis subsp. subtilis str. 168 racX]; serine racemase (EC 5.1.1.18) [Homo sapiens SRR; Mus musculus Srr; Arabidopsis thaliana SR]
   note: natural substrates
   ids: KEGG R00589; MetaCyc 5.1.1.18-RXN; SABIO-RK 988; BRENDA BR48732
Gene names in square brackets are Swiss-Prot proteins with that EC number.

Pathway: serine racemization (MetaCyc pathway; reactions matched in BKMS-react)